Drug group: Etacrynic acid
KEGG drug group DG00274

Class:
- Cardiovascular agent
- DG01748  Loop diuretic

Members:
- D00313  Ethacrynic acid (USP); Etacrynic acid (JP19/INN)  <US>
- D04079  Ethacrynate sodium (USP)  <US>

Comment:
- ATC code: C03CC01
